SNU56 (SGD:S000002648)
GO-CAM causal activity model. Organism: Saccharomyces cerevisiae S288C.

Annotated activities:
- SNU56 has mRNA binding; input NAM8; input SMD1; input SMD3; input SNP1; input STO1; input YHC1 [physical interaction: PMID 10072386]
- SNU56 acts in mRNA splicing, via spliceosome [physical interaction: PMID 10072386]
Other statements:
- SNU56 (part of U1 snRNP) [direct assay: PMID 9630245]
- SNU56 (part of U2-type prespliceosome) [direct assay: PMID 16618970]
- SNU56 (part of commitment complex) [physical interaction: PMID 10072386]